anguibactin biosynthetic gene cluster from Vibrio anguillarum 775 (MIBiG BGC0002468)

Organism: Vibrio anguillarum 775 (NCBI taxon 882102)
Biosynthetic class: NRPS, Type I
Locus: AY312585.1, positions 1-24259. Evidence linking the locus to the compound: Knock-out studies
Annotation: completeness unknown, quality questionable.

Compounds
anguibactin: SMILES C1=CC(=C(C(=C1)O)O)C2=NC(=CS2)C(=O)N(CCC3=CN=CN3)O; database ids npatlas:NPA003158

Genes, in cluster order
angM (AAA81775.2; 705 aa, - strand): non-ribosomal peptide synthetase. predicted role: biosynthetic, additional; domain order PCP - Condensation_LCL
AAA81774.2 (302 aa, - strand): putative transposase
fatD (AAR12524.1; 314 aa, + strand): ferric anguibactin transport protein. predicted role: transport
fatC (AAR12525.1; 317 aa, + strand): ferric anguibactin transport protein. predicted role: transport
fatB (AAR12526.1; 322 aa, + strand): ferric anguibactin transport protein. predicted role: transport
fatA (AAR12527.1; 726 aa, + strand): ferric anguibactin receptor. predicted role: transport
angR (AAR12528.1; 1048 aa, + strand): non-ribosomal peptide synthetase. predicted role: biosynthetic; domain order Heterocyclization - AMP-binding - PCP
angT (AAR12529.1; 252 aa, + strand): non-ribosomal peptide synthetase. predicted role: biosynthetic, additional; domain order Thioesterase
angU (AAR12530.1; 442 aa, - strand): putative monooxygenase. predicted role: biosynthetic, additional
angN (AAR12531.1; 956 aa, - strand): non-ribosomal peptide synthetase. predicted role: biosynthetic; domain order Heterocyclization - Heterocyclization
AAA81776.2 (306 aa, + strand): putative transposase
AAR12532.1 (322 aa, + strand): putative transposase
angH (AAR12533.1; 400 aa, + strand): histidine decarboxylase. predicted role: biosynthetic, additional; domain order Aminotran_1_2
AAR12534.1 (536 aa, + strand): putative ABC transporter. predicted role: transport
AAR12535.1 (560 aa, + strand): putative ABC transporter. predicted role: transport

References: PMID 23335587, doi:10.1002/mbo3.65